hsp90b1 (ZFIN:ZDB-GENE-031002-1)
Organism: Danio rerio
Type: Gene Ontology causal activity model

Annotated activities:
- hsp90b1 acts causally upstream of or within otolith tethering [mutant phenotype: PMID 14499652]
- hsp90b1 acts causally upstream of or within response to hypoxia [direct assay: PMID 25814654]
- hsp90b1 acts causally upstream of or within defense response to Gram-positive bacterium [mutant phenotype: PMID 28039206]